SUPT16H: innate immunity interactions
Curated in InnateDB. Organism: Homo sapiens.

CDK2 physically associates with SUPT16H (physical association). coimmunoprecipitation, embryonic stem cell line, PMID 21319273
EEB physically associates with SUPT16H (physical association). anti bait coimmunoprecipitation, epithelial cell, prostate gland, PMID 24457600
RNF2 (RING1B) physically associates with SUPT16H (physical association). anti bait coimmunoprecipitation, epithelial cell, prostate gland, PMID 24457600